HECTD4 (Homo sapiens): relations recorded in Comparative Toxicogenomics Database
Pathway Commons computed the links between genes from records about chemicals. Many just mean that two genes share a chemical or a treatment in the cited papers.

HECTD4 changes the state of A2M [PMID 23896426, 28212632]; ABLIM1 [PMID 28212632, 28903495]; ACP1 [PMID 28212632, 28903495]; ADCYAP1R1 [PMID 28212632, 28903495]; ADD1 [PMID 28212632, 28903495]; ADGRB2 [PMID 28212632, 28903495]; ADGRL1 [PMID 28212632, 28903495]; AFF4 [PMID 28212632, 28903495]; AGPAT5 [PMID 28212632, 28903495]; AGT [PMID 23896426, 28212632]; AGTPBP1 [PMID 28212632, 28903495]; AKR1C1 [PMID 28212632, 28903495]; AKR1C2 [PMID 28212632, 28903495]; ALB [PMID 23896426, 28212632]; ALCAM [PMID 28212632, 28903495]; AMN1 [PMID 28212632, 28903495]; ANK2 [PMID 28212632, 28903495]; ANK3 [PMID 28212632, 28903495]; ANKRD12 [PMID 28212632, 28903495]; ANXA2 [PMID 23896426, 28212632]; AP2A1 [PMID 28212632, 28903495]; AP2B1 [PMID 28212632, 28903495]; APBA2 [PMID 28212632, 28903495]; APCS [PMID 23896426, 28212632]; APLP2 [PMID 28212632, 28903495].
HECTD4 changes the state of APOA1 [PMID 23896426, 28212632]; APOA2 [PMID 23896426, 28212632]; APP [PMID 25673500, 28212632, 28903495, 31843630]; ARHGAP1 [PMID 28212632, 28903495]; ARHGEF12 [PMID 28212632, 28903495]; ARL1 [PMID 28212632, 28903495]; ARL5A [PMID 28212632, 28903495]; ARMC8 [PMID 28212632, 28903495]; ATF2 [PMID 28212632, 28903495]; ATP2B4 [PMID 28212632, 28903495]; ATP5F1C [PMID 28212632, 28903495]; ATXN2 [PMID 28212632, 28903495]; AUTS2 [PMID 28212632, 28903495]; AZGP1 [PMID 23896426, 28212632]; B3GALNT1 [PMID 28212632, 28903495]; BAG6 [PMID 28212632, 28903495]; BBX [PMID 28212632, 28903495]; BCORL1 [PMID 28212632, 28903495]; BGLAP [PMID 28212632, 31756223]; BLOC1S6 [PMID 28212632, 28903495]; BTBD10 [PMID 28212632, 28903495]; BTBD8 [PMID 28212632, 28903495]; C3 [PMID 23896426, 28212632]; CABYR [PMID 28212632, 28903495]; CACHD1 [PMID 28212632, 28903495].
HECTD4 changes the state of CADM3 [PMID 28212632, 28903495]; CADPS [PMID 28212632, 28903495]; CALML5 [PMID 23896426, 28212632]; CAMK2D [PMID 28212632, 28903495]; CAMK2G [PMID 28212632, 28903495]; CAMLG [PMID 28212632, 28903495]; CASP14 [PMID 23896426, 28212632]; CASP3 [PMID 28212632, 29115570, 30738203, 33242459, 35300571, 37397918]; CASP9 [PMID 28212632, 29115570]; CBLB [PMID 28212632, 28903495]; CCSER2 [PMID 28212632, 28903495]; CD200 [PMID 28212632, 28903495]; CDC16 [PMID 28212632, 28903495]; CEP57 [PMID 28212632, 28903495]; CHD3 [PMID 28212632, 28903495]; CHID1 [PMID 28212632, 28903495]; CHL1 [PMID 28212632, 28903495]; CHMP3 [PMID 28212632, 28903495]; CHST11 [PMID 28212632, 28903495]; CLASP2 [PMID 28212632, 28903495]; CLIP2 [PMID 28212632, 28903495]; CLSTN1 [PMID 28212632, 28903495]; CLTA [PMID 28212632, 28903495]; CMC2 [PMID 28212632, 28903495]; COA8 [PMID 28212632, 28903495].
HECTD4 changes the state of COX20 [PMID 28212632, 28903495]; CP [PMID 15703452, 23896426, 28212632]; CRACD [PMID 28212632, 28903495]; CRELD1 [PMID 28212632, 28903495]; CSTA [PMID 23896426, 28212632]; CTNND1 [PMID 28212632, 28903495]; DAAM1 [PMID 28212632, 28903495]; DAPK1 [PMID 28212632, 28903495]; DCD [PMID 23896426, 28212632]; DENND5A [PMID 28212632, 28903495]; DERL1 [PMID 28212632, 28903495]; DGUOK [PMID 28212632, 28903495]; DMAC2 [PMID 28212632, 28903495]; DMD [PMID 28212632, 28903495]; DMTN [PMID 28212632, 28903495]; DNAAF9 [PMID 28212632, 28903495]; DSG1 [PMID 23896426, 28212632]; DSP [PMID 23896426, 28212632]; DST [PMID 28212632, 28903495]; EBF3 [PMID 28212632, 28903495]; EEF1D [PMID 28212632, 28903495]; EGLN1 [PMID 28212632, 28903495]; EHBP1 [PMID 28212632, 28903495]; ELAVL2 [PMID 28212632, 28903495]; ELOC [PMID 28212632, 28903495].
HECTD4 changes the state of EPB41 [PMID 28212632, 28903495]; EPB41L3 [PMID 28212632, 28903495]; EPS15L1 [PMID 28212632, 28903495]; EXOC7 [PMID 28212632, 28903495]; F2 [PMID 23896426, 28212632]; FABP5 [PMID 23896426, 28212632]; FAM131A [PMID 28212632, 28903495]; FAM171B [PMID 28212632, 28903495]; FCHSD2 [PMID 28212632, 28903495]; FER [PMID 28212632, 28903495]; FGFR1OP2 [PMID 28212632, 28903495]; FHL1 [PMID 28212632, 28903495]; FHOD3 [PMID 28212632, 28903495]; FLNA [PMID 28212632, 28903495]; FLOT2 [PMID 28212632, 28903495]; FLVCR1 [PMID 28212632, 28903495]; FNBP1L [PMID 28212632, 28903495]; FNTA [PMID 28212632, 28903495]; G3BP2 [PMID 28212632, 28903495]; GAPDH [PMID 23896426, 28212632]; GC [PMID 23896426, 28212632]; GMFB [PMID 28212632, 28903495]; GNAS [PMID 28212632, 28903495]; GOLGA4 [PMID 28212632, 28903495]; GPM6B [PMID 28212632, 28903495].
HECTD4 changes the state of GRIA1 [PMID 28212632, 28903495]; GSK3B [PMID 28212632, 28903495]; GSTA4 [PMID 28212632, 28903495]; HBB [PMID 23896426, 28212632]; HGSNAT [PMID 28212632, 28903495]; HIKESHI [PMID 28212632, 28903495]; HMGCS1 [PMID 28212632, 28903495]; HNRNPC [PMID 28212632, 28903495]; HNRNPD [PMID 28212632, 28903495]; HNRNPM [PMID 28212632, 28903495]; HNRNPR [PMID 28212632, 28903495]; HP [PMID 23896426, 28212632]; HPX [PMID 23896426, 28212632]; HRAS [PMID 28212632, 28903495]; HRG [PMID 23896426, 28212632]; HRNR [PMID 23896426, 28212632]; HSPH1 [PMID 28212632, 28903495]; IARS1 [PMID 28212632, 28903495]; IDI1 [PMID 28212632, 28903495]; IGF2BP2 [PMID 28212632, 28903495]; IGH [PMID 23896426, 28212632]; IGHA1 [PMID 23896426, 28212632]; IGHG4 [PMID 23896426, 28212632]; IGHM [PMID 23896426, 28212632]; IGKV3-20 [PMID 23896426, 28212632].
HECTD4 changes the state of IGKV3D-15 [PMID 23896426, 28212632]; INIP [PMID 28212632, 28903495]; INPP4A [PMID 28212632, 28903495]; ISCU [PMID 28212632, 28903495]; ITIH4 [PMID 23896426, 28212632]; JCHAIN [PMID 23896426, 28212632]; JUP [PMID 23896426, 28212632]; KDM1A [PMID 28212632, 28903495]; KHDRBS3 [PMID 28212632, 28903495]; KIAA1191 [PMID 28212632, 28903495]; KIDINS220 [PMID 28212632, 28903495]; KIF21A [PMID 28212632, 28903495]; KIF2A [PMID 28212632, 28903495]; KIF5C [PMID 28212632, 28903495]; KMT2E [PMID 28212632, 28903495]; KMT5B [PMID 28212632, 28903495]; KNG1 [PMID 23896426, 28212632]; KRT1 [PMID 23896426, 28212632]; KRT10 [PMID 23896426, 28212632]; KRT14 [PMID 23896426, 28212632]; KRT15 [PMID 23896426, 28212632]; KRT16 [PMID 23896426, 28212632]; KRT17 [PMID 23896426, 28212632]; KRT2 [PMID 23896426, 28212632]; KRT5 [PMID 23896426, 28212632].
HECTD4 changes the state of KRT6B [PMID 23896426, 28212632]; KRT6C [PMID 23896426, 28212632]; KRT9 [PMID 23896426, 28212632]; KYAT3 [PMID 28212632, 28903495]; LCORL [PMID 28212632, 28903495]; LHPP [PMID 28212632, 28903495]; LIFR [PMID 28212632, 28903495]; LIMCH1 [PMID 28212632, 28903495]; LRRC27 [PMID 28212632, 28903495]; LRRFIP2 [PMID 28212632, 28903495]; LRRN3 [PMID 28212632, 28903495]; LSS [PMID 28212632, 28903495]; MACIR [PMID 28212632, 28903495]; MAGI1 [PMID 28212632, 28903495]; MAP4 [PMID 28212632, 28903495]; MAP4K4 [PMID 28212632, 28903495]; MARCHF7 [PMID 28212632, 28903495]; MARK3 [PMID 28212632, 28903495]; MARK4 [PMID 28212632, 28903495]; MAST1 [PMID 28212632, 28903495]; MATR3 [PMID 28212632, 28903495]; MAZ [PMID 28212632, 28903495]; MECP2 [PMID 28212632, 28903495]; MED10 [PMID 28212632, 28903495]; MED31 [PMID 28212632, 28903495].
HECTD4 changes the state of MEGF8 [PMID 28212632, 28903495]; METTL26 [PMID 28212632, 28903495]; METTL5 [PMID 28212632, 28903495]; MFF [PMID 28212632, 28903495]; MIR9-1HG [PMID 28212632, 28903495]; MLH1 [PMID 28212632, 28903495]; MME [PMID 25673500, 28212632]; MMP24 [PMID 28212632, 28903495]; MOB4 [PMID 28212632, 28903495]; MRPS11 [PMID 28212632, 28903495]; MRPS18C [PMID 28212632, 28903495]; MSI1 [PMID 28212632, 28903495]; MSL1 [PMID 28212632, 28903495]; MTA1 [PMID 28212632, 28903495]; MTDH [PMID 28212632, 28903495]; MTIF3 [PMID 28212632, 28903495]; MXRA7 [PMID 28212632, 28903495]; MYL6 [PMID 28212632, 28903495]; NCDN [PMID 28212632, 28903495]; NCKAP1 [PMID 28212632, 28903495]; NCOA1 [PMID 28212632, 28903495]; NEDD4L [PMID 28212632, 28903495]; NENF [PMID 28212632, 28903495]; NEO1 [PMID 28212632, 28903495]; NEPRO [PMID 28212632, 28903495].
HECTD4 changes the state of NLGN2 [PMID 28212632, 28903495]; NLGN3 [PMID 28212632, 28903495]; NOVA1 [PMID 28212632, 28903495]; NPR2 [PMID 28212632, 28903495]; NRCAM [PMID 28212632, 28903495]; NREP [PMID 28212632, 28903495]; NRXN1 [PMID 28212632, 28903495]; NRXN2 [PMID 28212632, 28903495]; NRXN3 [PMID 28212632, 28903495]; NT5C2 [PMID 28212632, 28903495]; NTRK2 [PMID 28212632, 28903495]; OCRL [PMID 28212632, 28903495]; OLA1 [PMID 28212632, 28903495]; ORC4 [PMID 28212632, 28903495]; ORM1 [PMID 23896426, 28212632]; ORM2 [PMID 23896426, 28212632]; OS9 [PMID 28212632, 28903495]; OSBPL9 [PMID 28212632, 28903495]; OXR1 [PMID 28212632, 28903495]; PAFAH1B1 [PMID 28212632, 28903495]; PAPOLA [PMID 28212632, 28903495]; PAQR3 [PMID 28212632, 28903495]; PARP1 [PMID 28212632, 29115570]; PCM1 [PMID 28212632, 28903495]; PDCD4 [PMID 28212632, 28903495].
HECTD4 changes the state of PDE9A [PMID 28212632, 28903495]; PI4KB [PMID 28212632, 28903495]; PIGX [PMID 28212632, 28903495]; PIP [PMID 23896426, 28212632]; PITHD1 [PMID 28212632, 28903495]; PKIA [PMID 28212632, 28903495]; PLGRKT [PMID 28212632, 28903495]; PLXNB2 [PMID 28212632, 28903495]; PNISR [PMID 28212632, 28903495]; POLDIP3 [PMID 28212632, 28903495]; POSTN [PMID 28212632, 28903495]; PPP2R3C [PMID 28212632, 28903495]; PPP2R5C [PMID 28212632, 28903495]; PPP6C [PMID 28212632, 28903495]; PREPL [PMID 28212632, 28903495]; PRL [PMID 28212632, 32004626]; PRMT9 [PMID 28212632, 28903495]; PSMA5 [PMID 28212632, 28903495]; PSMB7 [PMID 28212632, 28903495]; PSMD13 [PMID 28212632, 28903495]; PTK2 [PMID 28212632, 28903495, 30738203]; PTPMT1 [PMID 28212632, 28903495]; PTPRF [PMID 28212632, 28903495]; PTS [PMID 28212632, 28903495]; PUF60 [PMID 28212632, 28903495].
HECTD4 changes the state of PZP [PMID 23896426, 28212632]; R3HDM2 [PMID 28212632, 28903495]; RAB1A [PMID 28212632, 28903495]; RAB30 [PMID 28212632, 28903495]; RAB3GAP1 [PMID 28212632, 28903495]; RAD23B [PMID 28212632, 28903495]; RALGDS [PMID 28212632, 28903495]; RALGPS1 [PMID 28212632, 28903495]; RAN [PMID 28212632, 28903495]; RAP1B [PMID 28212632, 28903495]; RBM12 [PMID 28212632, 28903495]; RBM26 [PMID 28212632, 28903495]; RBM5 [PMID 28212632, 28903495]; RBM6 [PMID 28212632, 28903495]; RFX3 [PMID 28212632, 28903495]; RLIG1 [PMID 28212632, 28903495]; RNF146 [PMID 28212632, 28903495]; RNF38 [PMID 28212632, 28903495]; RNMT [PMID 28212632, 28903495]; RPRD2 [PMID 28212632, 28903495]; RPS6KA2 [PMID 28212632, 28903495]; RPS6KL1 [PMID 28212632, 28903495]; RSPRY1 [PMID 28212632, 28903495]; RTN4 [PMID 28212632, 28903495]; RUFY1 [PMID 28212632, 28903495].
HECTD4 changes the state of RUNX1T1 [PMID 28212632, 28903495]; S100A9 [PMID 23896426, 28212632]; SAP30BP [PMID 28212632, 28903495]; SAT2 [PMID 28212632, 28903495]; SBF1 [PMID 28212632, 28903495]; SCG3 [PMID 28212632, 28903495]; SDHC [PMID 28212632, 28903495]; SEC31A [PMID 28212632, 28903495]; SELENOP [PMID 23896426, 28212632]; SEMA6A [PMID 28212632, 28903495]; SERPINA1 [PMID 23896426, 28212632]; SERPINA3 [PMID 23896426, 28212632]; SERPINB3 [PMID 23896426, 28212632]; SEZ6L [PMID 28212632, 28903495]; SFXN1 [PMID 28212632, 28903495]; SH3KBP1 [PMID 28212632, 28903495]; SHC3 [PMID 28212632, 28903495]; SHKBP1 [PMID 28212632, 28903495]; SKA2 [PMID 28212632, 28903495]; SMIM7 [PMID 28212632, 28903495]; SMPD4 [PMID 28212632, 28903495]; SMR3B [PMID 23896426, 28212632]; SNAP25 [PMID 28212632, 28903495]; SNRPA1 [PMID 28212632, 28903495]; SNW1 [PMID 28212632, 28903495].
HECTD4 changes the state of SPATS2L [PMID 28212632, 28903495]; SPTAN1 [PMID 28212632, 28903495]; SQSTM1 [PMID 28212632, 28903495]; SS18L1 [PMID 28212632, 28903495]; ST8SIA2 [PMID 28212632, 28903495]; STARD3NL [PMID 28212632, 28903495]; STAU2 [PMID 28212632, 28903495]; SYNE2 [PMID 28212632, 28903495]; TAC1 [PMID 28212632, 28903495]; TACC2 [PMID 28212632, 28903495]; TAF2 [PMID 28212632, 28903495]; TAGLN3 [PMID 28212632, 28903495]; TBC1D7 [PMID 28212632, 28903495]; TCF12 [PMID 28212632, 28903495]; TCP1 [PMID 28212632, 28903495]; TERF1 [PMID 28212632, 28903495]; TF [PMID 15703452, 21792595, 23896426, 28212632]; TIA1 [PMID 28212632, 28903495]; TM7SF3 [PMID 28212632, 28903495]; TM9SF3 [PMID 28212632, 28903495]; TMEM14A [PMID 28212632, 28903495]; TMEM263 [PMID 28212632, 28903495]; TMEM9B [PMID 28212632, 28903495]; TMOD2 [PMID 28212632, 28903495]; TNK2 [PMID 28212632, 28903495].
HECTD4 changes the state of TPD52L2 [PMID 28212632, 28903495]; TRAK2 [PMID 28212632, 28903495]; TRAPPC12 [PMID 28212632, 28903495]; TRIM16 [PMID 28212632, 28903495]; TSC2 [PMID 28212632, 28903495]; TSG101 [PMID 28212632, 28903495]; TSPAN5 [PMID 28212632, 28903495]; TTL [PMID 28212632, 28903495]; U2AF1 [PMID 28212632, 28903495]; UBE2B [PMID 28212632, 28903495]; UBE2J2 [PMID 28212632, 28903495]; UBE2K [PMID 28212632, 28903495]; UBE2Q2 [PMID 28212632, 28903495]; UBE2R2 [PMID 28212632, 28903495]; UBE2V1 [PMID 28212632, 28903495]; UBFD1 [PMID 28212632, 28903495]; UPF3A [PMID 28212632, 28903495]; UQCRB [PMID 28212632, 28903495]; USP10 [PMID 28212632, 28903495]; USP12 [PMID 28212632, 28903495]; USP32 [PMID 28212632, 28903495]; VAV2 [PMID 28212632, 28903495]; VCAN [PMID 28212632, 28903495]; VEGFA [PMID 28212632, 28903495]; WIPI2 [PMID 28212632, 28903495].
HECTD4 changes the state of WNK1 [PMID 28212632, 28903495]; WRAP73 [PMID 28212632, 28903495]; YBX1 [PMID 28212632, 28903495]; ZC3H7A [PMID 28212632, 28903495]; ZCCHC17 [PMID 28212632, 28903495]; ZFAND1 [PMID 28212632, 28903495]; ZFAND3 [PMID 28212632, 28903495]; ZFAND5 [PMID 28212632, 28903495]; ZFAND6 [PMID 28212632, 28903495]; ZFYVE27 [PMID 28212632, 28903495]; ZIM2 [PMID 28212632, 28903495]; ZMIZ1 [PMID 28212632, 28903495].
HECTD4 controls expression of ALDH2 [PMID 35713687]; CEBPA [PMID 35713687]; CYP2E1 [PMID 35713687]; HMOX1 [PMID 35713687]; LPIN1 [PMID 35713687]; NR1H3 [PMID 35713687].
HECTD4 controls production of lead(0) [PMID 28212632].
HECTD4 has its expression controlled by INS [PMID 28628672]; TP53 [PMID 19946333].
HECTD4 has its state changed by AQP7 [PMID 11972053, 32406909]; AQP9 [PMID 11972053, 19341753, 32406909]; AS3MT [PMID 28537708, 32406909]; CTSL [PMID 23968587, 32406909]; GSTO1 [PMID 16930657, 32406909]; PNP [PMID 12928150, 19248796, 32406909]; SLCO1B1 [PMID 16479312, 32406909].
HECTD4 is affected by (-)-demecolcine [PMID 23649840]; 1-chloro-2,4-dinitrobenzene; 3-isobutyl-1-methyl-7H-xanthine [PMID 28628672]; 4,4'-sulfonyldiphenol [PMID 28628672]; Ca ++ [PMID 28212632]; FR900359 [PMID 37730182]; Lactic Acid [PMID 30851411]; N-acetyl-L-cysteine [PMID 31004932, 35713687]; Resveratrol [PMID 23557933]; Vincristine [PMID 23649840]; aflatoxin B1 [PMID 27153756]; all-trans-retinoic acid [PMID 21934132]; arsenite(3-) [PMID 32406909]; benzo[a]pyrene [PMID 20106945, 21632981]; bisphenol A [PMID 28628672, 31601247]; bisphenol F [PMID 28628672]; caffeine [PMID 35688186]; cisplatin [PMID 27594783]; coumarin [PMID 35688186]; dexamethasone [PMID 28628672]; dicrotophos [PMID 28302478]; ethanol [PMID 35713687]; ethyl methanesulfonate [PMID 23649840]; hydrogen peroxide [PMID 35713687]; indometacin [PMID 28628672].
HECTD4 is affected by methyl methanesulfonate [PMID 23649840]; quercetin [PMID 21632981]; silicon dioxide [PMID 25895662]; sodium arsenite [PMID 31004932]; sunitinib [PMID 31533062]; trichostatin A [PMID 28542535]; urethane [PMID 28818685]; valproic acid [PMID 23179753].
HECTD4 is in a complex with G3BP1.